Pathway figure: Liver responds to iron signals to regulate hepcidin production
Paper: The liver: conductor of systemic iron balance. Delphine Meynard, et al. Blood. 2014 Jan 9;123(2):168-176. PMC3888285, F2
Automatic matches of the figure's words to Homo sapiens gene names (unchecked): HJV, BMP6, HFE, TFR2, SMAD5, SMAD1, SMAD4, ID1, SMAD7

Caption: The liver responds to iron signals to regulate hepcidin production. Hepatic iron accumulation leads to increased BMP6 production, which is an important ligand for the HJV/BMP receptor complex on the surface of hepatocytes. The activation of the BMP signaling pathway leads to nuclear translocation of SMAD1/5/8 with SMAD4 and subsequent activation of hepcidin transcription. Circulating iron–bound transferrin (Fe3+-Tf) also stimulates hepcidin production by activating the BMP/HJV/SMAD signaling pathway. However, the exact details of the necessary and sufficient interactions of iron-bound transferrin with transferrin receptor 1 (TFR1), transferrin receptor 2 (TFR2), and HFE at the surface of hepatocytes to stimulate hepcidin expression are still unknown. Other modulators such as matriptase-2 are important for regulating iron-induced signals that affect hepcidin production.
